Reaction: 6 PMF [side 1] + 4 Ferrocytochrome [side 1] + O2 [side 1] = 6 PMF [side 2] + 4 Ferricytochrome c [side 1] + 2 H2O [side 1]
Not balanced or not checked. Transport between compartments.
Compounds:
- PMF (MNXM01; mnx:PMF), H, charge 1, SMILES [H+]
- Ferrocytochrome (MNXM5750; hmdb:HMDB0012947), C33H32FeN4O4, charge 2, SMILES C=CC1=C2C=C3C(C)=C(C)C4=[N+]3[Fe]35N6C(=C4)C(C)=C(CCC(=O)O)C6=CC4=[N+]3C(=CC(=C1C)N25)C(C)=C4CCC(=O)O
- O2 (MNXM735438; chebi:15379), O2, charge 0, SMILES O=O
- Ferricytochrome c (MNXM731967; biggM:ficytc)
- H2O (WATER; mnx:WATER), H2O, charge 0, SMILES [H]O[H]

The same reaction in each source database:
- BiGG: 6 H+ [cytosol] + 4 Ferricytochrome c C42H52FeN8O6S2 [mitochondrion] + 2 H2O H2O [mitochondrion] = 4 Ferrocytochrome c C42H53FeN8O6S2 [mitochondrion] + 10 H+ [mitochondrion] + O2 O2 [mitochondrion]
- BiGG: 6 H+ [cytosol] + 4 Ferricytochrome c C42H52FeN8O6S2 [mitochondrion] + 2 H2O H2O [mitochondrion] = 4 Ferrocytochrome c C42H53FeN8O6S2 [mitochondrion] + 6 H+ [mitochondrion] + O2 O2 [mitochondrion]

Names: Cytochromecoxidase,mitochondrial; Cytochrome c oxidase mitochondrial

Source identifiers: BiGG CYOO6m_1, BiGG CYOOm
MetaNetX MNXR96973
